Pectin biosynthesis in Arabidopsis thaliana (Mouse-ear cress)

Class: Glycan metabolism

Member: Probable galacturonosyltransferase-like 1, gene GATL1 (At1g19300), UniProt Q9LN68, EC 2.4.1.-
  Location: Endoplasmic reticulum membrane; Single-pass type II membrane protein
  Function: Required for the biosynthesis of the tetrasaccharide primer sequence, beta-D-Xyl-(1,3)-alpha-l-Rha-(1,2)-alpha-D-GalA-(1,4)-D-Xyl, located at the reducing end of glucuronoxylan. Might catalyze the transfer of the reducing Xyl residue onto a protein acceptor in the endoplasmic reticulum, which is then transported to the Golgi where the subsequent additions of sugar residues take place.
Member: Probable galacturonosyltransferase-like 10, gene GATL10 (At3g28340), UniProt Q9LHD2, EC 2.4.1.-
  Location: Golgi apparatus membrane; Single-pass type II membrane protein
  Function: May be involved in pectin and/or xylans biosynthesis in cell walls.
Member: Probable galacturonosyltransferase-like 2, gene GATL2 (At3g50760), UniProt Q9S7G2, EC 2.4.1.-
  Location: Golgi apparatus membrane; Single-pass type II membrane protein
  Function: May be involved in pectin and/or xylans biosynthesis in cell walls.
Member: Probable galacturonosyltransferase-like 3, gene GATL3 (At1g13250), UniProt Q0V7R1, EC 2.4.1.-
  Location: Golgi apparatus membrane; Single-pass type II membrane protein
  Function: May be involved in pectin and/or xylans biosynthesis in cell walls.
Member: Probable galacturonosyltransferase-like 4, gene GATL4 (At3g06260), UniProt Q9M8J2, EC 2.4.1.-
  Location: Golgi apparatus membrane; Single-pass type II membrane protein
  Function: May be involved in pectin and/or xylans biosynthesis in cell walls.
Member: Probable galacturonosyltransferase-like 5, gene GATL5 (At1g02720), UniProt Q9FWY9, EC 2.4.1.-
  Location: Golgi apparatus membrane; Single-pass type II membrane protein
  Function: May be involved in pectin and/or xylans biosynthesis in cell walls.
Member: Probable galacturonosyltransferase-like 6, gene GATL6 (At4g02130), UniProt O04253, EC 2.4.1.-
  Location: Golgi apparatus membrane; Single-pass type II membrane protein
  Function: May be involved in pectin and/or xylans biosynthesis in cell walls.
Member: Probable galacturonosyltransferase-like 7, gene GATL7 (At3g62660), UniProt Q8VYF4, EC 2.4.1.-
  Location: Golgi apparatus membrane; Single-pass type II membrane protein
  Function: May be involved in pectin and/or xylans biosynthesis in cell walls.
Member: Probable galacturonosyltransferase-like 8, gene GATL8 (At1g24170), UniProt O48684, EC 2.4.1.-
  Location: Golgi apparatus membrane; Single-pass type II membrane protein
  Function: May be involved in pectin and/or xylans biosynthesis in cell walls.
Member: Probable galacturonosyltransferase-like 9, gene GATL9 (At1g70090), UniProt O04536, EC 2.4.1.-
  Location: Golgi apparatus membrane; Single-pass type II membrane protein
  Function: May be involved in pectin and/or xylans biosynthesis in cell walls.
Member: Polygalacturonate 4-alpha-galacturonosyltransferase, gene GAUT1 (At3g61130), UniProt Q9LE59, EC 2.4.1.43
  [(1->4)-alpha-D-galacturonosyl](n) + UDP-alpha-D-galacturonate = [(1->4)-alpha-D-galacturonosyl](n+1) + UDP + H(+) [RHEA:13573] PMID:16540543
  Location: Golgi apparatus membrane; Single-pass type II membrane protein
  Function: Involved in pectin biosynthesis. Catalyzes the transfer of galacturonic acid from uridine 5'-diphosphogalacturonic acid onto the pectic polysaccharide homogalacturonan.
Member: Probable galacturonosyltransferase 10, gene GAUT10 (At2g20810), UniProt Q9SKT6, EC 2.4.1.-
  Location: Golgi apparatus membrane; Single-pass type II membrane protein
  Function: May be involved in pectin and/or xylans biosynthesis in cell walls.
Member: Hexosyltransferase GAUT11, gene GAUT11 (At1g18580), UniProt Q949Q1, EC 2.4.1.43
  [(1->4)-alpha-D-galacturonosyl](n) + UDP-alpha-D-galacturonate => [(1->4)-alpha-D-galacturonosyl](n+1) + UDP + H(+) [RHEA:13573] PMID:30228108
  Location: Golgi apparatus membrane; Single-pass type II membrane protein
  Function: Glycosyltransferase involved in pectin and/or xylans biosynthesis in cell walls (By similarity). Required for the biosynthesis of pectin in seed coat epidermal (SCE) cells (PubMed:30228108). Collaboratively with MUCI70, essential for the accumulation of seed mucilage, a gelatinous wall rich in unbranched rhamnogalacturonan I (RG I), and for shaping the surface morphology of seeds (PubMed:30228108). Catalyzes homogalacturonan (HG) elongation by acting as an HG alpha-1,4 galacturonic acid transferase (PubMed:30228108).
  Evidence for the pathway: experimental (PMID:30228108)
Member: Probable galacturonosyltransferase 12, gene GAUT12 (At5g54690), UniProt Q9FH36, EC 2.4.1.-
  Location: Golgi apparatus membrane; Single-pass type II membrane protein
  Function: Involved in pectin assembly and/or distribution, and in the synthesis of secondary wall glucuronoxylan. Probably involved in the synthesis of the glycosyl sequence at the glucuronoxylan reducing end. May be involved in synthesis of a complex glycan primer for xylan synthesis.
Member: Probable galacturonosyltransferase 13, gene GAUT13 (At3g01040), UniProt Q0WV13, EC 2.4.1.-
  Location: Golgi apparatus membrane; Single-pass type II membrane protein
  Function: May be involved in pectin and/or xylans biosynthesis in cell walls (By similarity). Together with GAUT14, required for pollen tube growth, possibly through the regulation of pectin biosynthesis and repartition in the pollen tube wall (PubMed:23709340).
  Evidence for the pathway: by similarity
Member: Probable galacturonosyltransferase 14, gene GAUT14 (At5g15470), UniProt Q8GWT1, EC 2.4.1.-
  Location: Golgi apparatus membrane; Single-pass type II membrane protein
  Function: May be involved in pectin and/or xylans biosynthesis in cell walls (By similarity). Together with GAUT13, required for pollen tube growth, possibly through the regulation of pectin biosynthesis and repartition in the pollen tube wall (PubMed:23709340).
  Evidence for the pathway: by similarity
Member: Probable galacturonosyltransferase 15, gene GAUT15 (At3g58790), UniProt Q8L4B0, EC 2.4.1.-
  Location: Golgi apparatus membrane; Single-pass type II membrane protein
  Function: May be involved in pectin and/or xylans biosynthesis in cell walls.
Member: Putative galacturonosyltransferase 2, gene GAUT2 (At2g46480), UniProt Q9ZPZ1, EC 2.4.1.-
  Function: May be involved in pectin and/or xylans biosynthesis in cell walls.
Member: Probable galacturonosyltransferase 3, gene GAUT3 (At4g38270), UniProt Q0WQD2, EC 2.4.1.-
  Location: Golgi apparatus membrane; Single-pass type II membrane protein
  Function: May be involved in pectin and/or xylans biosynthesis in cell walls.
Member: Probable galacturonosyltransferase 4, gene GAUT4 (At5g47780), UniProt Q93ZX7, EC 2.4.1.-
  Location: Golgi apparatus membrane; Single-pass type II membrane protein
  Function: May be involved in pectin and/or xylans biosynthesis in cell walls.
Member: Probable galacturonosyltransferase 5, gene GAUT5 (At2g30575), UniProt Q8RXE1, EC 2.4.1.-
  Location: Golgi apparatus membrane; Single-pass type II membrane protein
  Function: May be involved in pectin and/or xylans biosynthesis in cell walls.
Member: Probable galacturonosyltransferase 6, gene GAUT6 (At1g06780), UniProt Q9M9Y5, EC 2.4.1.-
  Location: Golgi apparatus membrane; Single-pass type II membrane protein
  Function: Probably involved in pectin biosynthesis in cell walls.
Member: Probable galacturonosyltransferase 7, gene GAUT7 (At2g38650), UniProt Q9ZVI7, EC 2.4.1.-
  Location: Golgi apparatus membrane; Single-pass type II membrane protein
  Function: May be involved in pectin biosynthesis.
Member: Galacturonosyltransferase 8, gene GAUT8 (At3g25140), UniProt Q9LSG3, EC 2.4.1.-
  Location: Golgi apparatus membrane; Single-pass type II membrane protein
  Function: Alpha-1-4-D-galacturonosyltransferase involved in homogalacturonan (HGA) synthesis, a class of pectin which plays a role in cell adhesion.
Member: Probable galacturonosyltransferase 9, gene GAUT9 (At3g02350), UniProt Q9FWA4, EC 2.4.1.-
  Location: Golgi apparatus membrane; Single-pass type II membrane protein
  Function: May be involved in pectin synthesis.
Member: Probable hexosyltransferase MUCI70, gene MUCI70 (At1g28240), UniProt Q9FZ97, EC 2.4.1.-
  Location: Golgi apparatus membrane; Single-pass type II membrane protein
  Function: Probable glycosyltransferase involved in pectin and/or xylans biosynthesis in cell walls (By similarity). Together with IRX14, required for xylan and pectin synthesis in seed coat epidermal (SCE) cells (PubMed:30228108). Collaboratively with GAUT11, essential for the accumulation of seed mucilage, a gelatinous wall rich in unbranched rhamnogalacturonan I (RG I), and for shaping the surface morphology of seeds (PubMed:30228108).
  Evidence for the pathway: experimental (PMID:30228108)
Member: Protein PECTIC ARABINOGALACTAN SYNTHESIS-RELATED, gene PAGR (At3g26370), UniProt Q9LIN9, EC 2.4.1.-
  Location: Golgi apparatus membrane; Single-pass type II membrane protein
  Function: Glycosyltransferase involved in the biosynthesis of pectic type-II arabinogalactans.
  Evidence for the pathway: curator inference
Member: Probable pectin methyltransferase QUA2, gene QUA2 (At1g78240), UniProt Q9C9Q8, EC 2.1.1.-
  Location: Golgi apparatus membrane; Single-pass type II membrane protein
  Function: May be involved in the synthesis of homogalacturonan. Required for normal cell adhesion and plant development.
Member: Probable pectin methyltransferase QUA3, gene QUA3 (At4g00740), UniProt Q93W95, EC 2.1.1.-
  Location: Golgi apparatus membrane; Single-pass type II membrane protein
  Function: S-adenosyl-L-methionine (SAM)-dependent methyltransferase (MTase) which mediates the methylesterification of the pectin homogalacturonan (HG) and thus regulates cell wall biosynthesis, at least in suspension-cultured cells.
  Evidence for the pathway: curator inference (PMID:21725030)
Member: Rhamnogalacturonan I rhamnosyltransferase 1, gene RRT1 (At5g15740), UniProt Q4V398, EC 2.4.1.351
  alpha-D-galacturonosyl-[(1->2)-alpha-L-rhamnosyl-(1->4)-alpha-D-galacturonosyl](n) + UDP-beta-L-rhamnose = [(1->2)-alpha-L-rhamnosyl-(1->4)-alpha-D-galacturonosyl](n+1) + UDP + H(+) [RHEA:55736] PMID:30082766
  Location: Golgi apparatus membrane; Single-pass type II membrane protein
  Function: Glycosyltransferase involved in the formation of rhamnogalacturonan I (RG-I) oligosaccharides in the seed coat mucilage, which is a specialized cell wall with abundant RG-I (PubMed:30082766). Transfers the rhamnose residue from UDP-beta-L-rhamnose to RG-I oligosaccharides (PubMed:30082766). Prefers RG-I oligosaccharides with a degree of polymerization of 5 or larger than 5 (PubMed:30082766). Does not act on oligosaccharides with a degree of polymerization of 4 or smaller than 4 (PubMed:30082766). Does not require metal ions for its activity (PubMed:30082766).
  Evidence for the pathway: curator inference
Member: Rhamnogalacturonan I rhamnosyltransferase 1, gene RRT2 (At3g02250), UniProt Q93ZR8, EC 2.4.1.351
  alpha-D-galacturonosyl-[(1->2)-alpha-L-rhamnosyl-(1->4)-alpha-D-galacturonosyl](n) + UDP-beta-L-rhamnose = [(1->2)-alpha-L-rhamnosyl-(1->4)-alpha-D-galacturonosyl](n+1) + UDP + H(+) [RHEA:55736] PMID:30082766
  Location: Golgi apparatus membrane; Single-pass type II membrane protein
  Evidence for the pathway: curator inference
Member: Rhamnogalacturonan I rhamnosyltransferase 4, gene RRT3 (At2g03280), UniProt Q6E279, EC 2.4.1.351
  alpha-D-galacturonosyl-[(1->2)-alpha-L-rhamnosyl-(1->4)-alpha-D-galacturonosyl](n) + UDP-beta-L-rhamnose = [(1->2)-alpha-L-rhamnosyl-(1->4)-alpha-D-galacturonosyl](n+1) + UDP + H(+) [RHEA:55736] PMID:30082766
  Location: Golgi apparatus membrane; Single-pass type II membrane protein
  Function: Glycosyltransferase involved in the formation of rhamnogalacturonan I (RG-I) oligosaccharides in the seed coat mucilage, which is a specialized cell wall with abundant RG-I (By similarity). Transfers the rhamnose residue from UDP-beta-L-rhamnose to RG-I oligosaccharides (PubMed:30082766).
  Evidence for the pathway: curator inference
Member: Rhamnogalacturonan I rhamnosyltransferase 1, gene RRT4 (At1g14020), UniProt Q6NQ51, EC 2.4.1.351
  alpha-D-galacturonosyl-[(1->2)-alpha-L-rhamnosyl-(1->4)-alpha-D-galacturonosyl](n) + UDP-beta-L-rhamnose = [(1->2)-alpha-L-rhamnosyl-(1->4)-alpha-D-galacturonosyl](n+1) + UDP + H(+) [RHEA:55736] PMID:30082766
  Location: Golgi apparatus membrane; Single-pass type II membrane protein
  Function: Glycosyltransferase involved in the formation of rhamnogalacturonan I (RG-I) oligosaccharides in the seed coat mucilage, which is a specialized cell wall with abundant RG-I (By similarity). Transfers the rhamnose residue from UDP-beta-L-rhamnose to RG-I oligosaccharides (PubMed:30082766).
  Evidence for the pathway: curator inference
